Automatic matches of the figure's words to Homo sapiens gene names (unchecked): PPM1G, TSC1, TSC2, ID1

Caption: PPM1G-associated signaling pathways. PPM1G, protein phosphatase Mg2+/Mn2+ dependent 1G; 4E-BP1, 4E binding protein 1; MKK, MAPK kinase; ARF, ADP ribosylation factor; TSC1/2, tuberous sclerosis proteins 1/2; 4E-BP1, 4E binding protein 1; p, phosphorylation
Paper: PPM1G and its diagnostic, prognostic and therapeutic potential in HCC (Review). Xiaomin Zhang, et al. Int J Oncol. 2024 Nov;65(5). PMC11436262, F3
Pathway figure: PPM1G-associated signaling pathways
